cald1a (ZFIN:ZDB-GENE-030131-1629)
Organism: Danio rerio
Type: Gene Ontology causal activity model

Annotated activities:
- cald1a acts causally upstream of or within peristalsis [mutant phenotype: PMID 22316291]